One subsystem of Salb-GEM, a genome-scale metabolic model of Streptomyces albus J1074: 6 reactions and 3 genes.
The model file names no subsystems; reactions are grouped by the subsystem or pathway that their identifiers have in BiGG, VMH, KEGG or MetaCyc, so a group may be only a fragment of its pathway.

1. tetrapeptide L,D-carboxypeptidase
   L-alanine-D-glutamate-meso-2,6-diaminoheptanedioate-D-alanine + H2O -> L-alanine-D-glutamate-meso-2,6-diaminoheptanedioate + D-Alanine  (cytoplasm)
   Genes: XNR_0440
   Note: Included by getModelFromHomology

2. N-acetylglucosamine kinase, EC 2.7.1.59
   N-Acetyl-D-glucosamine + ATP -> N-Acetyl-D-glucosamine 6-phosphate + ADP + H+  (cytoplasm)
   Genes: XNR_2406
   Note: Included by getModelFromHomology

3. N-Acetyl-D-glucosamine(anhydrous)N-Acetylmuramyl-tetrapeptide L,D-carboxypeptidase
   N-Acetyl-D-glucosamine(anhydrous)N-Acetylmuramyl-tetrapeptide + H2O -> D-Alanine + N-Acetyl-D-glucosamine(anhydrous)N-Acetylmuramyl-tripeptide  (cytoplasm)
   Genes: XNR_0440
   Note: Included by getModelFromHomology

4. D-alanine-D-alanine dipeptidase, EC 3.4.13.22
   D-Alanyl-D-alanine + H2O -> 2 D-Alanine  (cytoplasm)
   Genes: XNR_5444
   Note: Included by getModelFromHomology

5. anhydrous-N-Acetylmuramyl-tetrapeptide L,D-carboxypeptidase
   1,6-anhydrous-N-Acetylmuramyl-tetrapeptide + H2O -> D-Alanine + 1,6-anhydrous-N-Acetylmuramyl-tripeptide  (cytoplasm)
   Genes: XNR_0440
   Note: Included by getModelFromHomology

6. UDP-N-acetylmuramoyl-L-alanyl-D-gamma-glutamyl-meso-2,6-diaminopimelate-D-alanine L,D-carboxypeptidase
   H2O + UDP-N-acetylmuramoyl-L-alanyl-D-gamma-glutamyl-meso-2,6-diaminopimelate-D-alanine -> D-Alanine + UDP-N-acetylmuramoyl-L-alanyl-D-gamma-glutamyl-meso-2,6-diaminopimelate  (cytoplasm)
   Genes: XNR_0440
   Note: Included by getModelFromHomology

Genes: XNR_0440, XNR_2406, XNR_5444

Subsystem: Murein Recycling